Curated chemical-gene interactions, Comparative Toxicogenomics Database
Organism: Rattus norvegicus

Interactions in context:
- the compound results in increased phosphorylation of and results in increased activity of MAP2K1 protein (PMID 12693035)
- 2-(2-amino-3-methoxyphenyl)-4H-1-benzopyran-4-one inhibits the reaction [the compound results in increased activity of MAPK1 protein] (PMID 12693035)
- the compound results in increased phosphorylation of and results in increased activity of MAPK1 protein (PMID 12693035)
- the compound results in increased phosphorylation of and results in increased activity of MAPK14 protein (PMID 12693035)
- 2-(2-amino-3-methoxyphenyl)-4H-1-benzopyran-4-one inhibits the reaction [the compound results in increased activity of MAPK3 protein] (PMID 12693035)
- the compound results in increased phosphorylation of and results in increased activity of MAPK3 protein (PMID 12693035)
- the compound results in increased phosphorylation of and results in increased activity of MAPK8 protein (PMID 12693035)

Compound: methyl(acetoxymethyl)nitrosamine (MeSH C014659)
